rasip1 (ZFIN:ZDB-GENE-120403-3)
Organism: Danio rerio
Type: Gene Ontology causal activity model

Annotated activities:
- rasip1 acts causally upstream of or within vasculature development [PMID 23886837]